SBML model, repository biomodels-net/path2models: Salivary secretion

Organism: Homo sapiens
Annotated as: KEGG hsa04970, GO:0046541

Model of “Salivary secretion” in “Homo sapiens (human)”
Saliva has manifold functions in maintaining the integrity of the oral tissues, in protecting teeth from caries, in the tasting and ingestion of food, in speech and in the tolerance of tenures, for example. Salivary secretion occurs in response to stimulation by neurotransmitters released from autonomic nerve endings. There are two secretory pathways: protein exocytosis and fluid secretion. Sympathetic stimulation leads to the activation of adenylate cyclase and accumulation of intracellular cAMP. The elevation of cAMP causes the secretion of proteins such as amylase and mucin. In contrast, parasympathetic stimulation activates phospholipase C and causes the elevation of intracellular Ca2+, which leads to fluid secretion; that is, water and ion transport. Ca2+ also induces amylase secretion, but the amount is smaller than that induced by cAMP.
Original Entry
KGML comment: “Creation date: Nov 9, 2010 11:19:07 +0900 (GMT+09:00)”
KGML version was: 0.71

Compartments: Salivary secretion (size 1)

Species
- Tight junction: symbol qual_Tight_junction; KEGG hsa04530; GO:0005923. Original Kegg Entry Tight junction - Homo sapiens (human)
- H2O: symbol qual_H2O; KEGG C00001; CHEBI:15377. Original Kegg Entry Water All given names: H2O Water Formula: H2O
- Na+: symbol qual_Na; KEGG C01330; CHEBI:29101. Original Kegg Entry Sodium ion All given names: Sodium cation Na+ Sodium(1+) Sodium ion Formula: Na
- Cl-: symbol qual_Cl; KEGG C00698; CHEBI:17996. Original Kegg Entry Chloride ion All given names: Cl- Chloride Chloride ion Formula: Cl
- K+: symbol qual_K; KEGG C00238; CHEBI:29103. Original Kegg Entry Potassium ion All given names: Potassium cation K+ Potassium(1+) Potassium ion Formula: K
- ADRB: symbol qual_ADRB; KEGG hsa:153; KEGG hsa:154; KEGG hsa:155; GeneID 153; GeneID 154; GeneID 155; OMIM:109630; OMIM:109690. Original Kegg Entry Description for “ADRB1, ADRB1R, B1AR, BETA1AR, RHR”: adrenergic, beta-1-, receptor Description for “ADRB2, ADRB2R, ADRBR, B2AR, BAR, BETA2AR”: adrenergic, beta-2-, receptor, surface Description for “ADRB3, BETA3AR, FLJ99960”: adrenergic, beta-3-, receptor
- ADRA1: symbol qual_ADRA1; KEGG hsa:146; KEGG hsa:147; KEGG hsa:148; GeneID 146; GeneID 147; GeneID 148; OMIM:104219; OMIM:104220. Original Kegg Entry Description for “ADRA1D, ADRA1, ADRA1A, ADRA1R, ALPHA1, DAR, dJ779E11.2”: adrenergic, alpha-1D-, receptor Description for “ADRA1B, ADRA1, ALPHA1BAR”: adrenergic, alpha-1B-, receptor Description for “ADRA1A, ADRA1C, ADRA1L1, ALPHA1AAR”: adrenergic, alpha-1A-, receptor
- CHRM3: symbol qual_CHRM3; KEGG hsa:1131; GeneID 1131; OMIM:118494; Ensembl ENSG00000133019; UniProt P20309 CHRM3; hgnc HGNC:1952. Original Kegg Entry Description for “CHRM3, HM3”: cholinergic receptor, muscarinic 3
- BEST2: symbol qual_BEST2; KEGG hsa:54831; GeneID 54831; OMIM:607335; Ensembl ENSG00000039987; UniProt Q8NFU1 BEST2; hgnc HGNC:17107. Original Kegg Entry Description for “BEST2, FLJ20132, VMD2L1”: bestrophin 2
- SLC12A2: symbol qual_SLC12A2; KEGG hsa:6558; GeneID 6558; OMIM:600840; Ensembl ENSG00000064651; UniProt P55011 SLC12A2; UniProt Q53ZR1; hgnc HGNC:10911. Original Kegg Entry Description for “SLC12A2, BSC, BSC2, MGC104233, NKCC1”: solute carrier family 12 (sodium/potassium/chloride transporters), member 2
- GNAS: symbol qual_GNAS; KEGG hsa:2778; GeneID 2778; OMIM:139320; Ensembl ENSG00000087460; UniProt P63092 GNAS; UniProt P84996 GNAS; UniProt O95467 GNAS; UniProt Q5JWF2 GNAS. Original Kegg Entry Description for “GNAS, AHO, C20orf45, GNAS1, GPSA, GSA, GSP, MGC33735, NESP, PHP1A, PHP1B, PHP1C, POH”: GNAS complex locus
- ADCY: symbol qual_ADCY; KEGG hsa:107; KEGG hsa:108; KEGG hsa:109; KEGG hsa:111; KEGG hsa:112; KEGG hsa:113; KEGG hsa:114; KEGG hsa:115. Original Kegg Entry Description for “ADCY1, AC1”: adenylate cyclase 1 (brain) (EC:4.6.1.1) Description for “ADCY2, AC2, FLJ16822, FLJ45092, HBAC2, KIAA1060, MGC133314”: adenylate cyclase 2 (brain) (EC:4.6.1.1) Description for “ADCY3, AC3, KIAA0511”: adenylate cyclase 3 (EC:4.6.1.1) Description for “ADCY5, AC5”: adenylate cyclase 5 (EC:4.6.1.1) Description for “ADCY6, AC6, DKFZp779F075, KIAA0422”: adenylate cyclase 6 (EC:4.6.1.1) Description for “ADCY7, AC7, FLJ36387, KIAA0037”: adenylate cyclase 7 (EC:4.6.1.1) Description for “ADCY8, AC8, ADCY3, HBAC1”: adenylate cyclase 8 (brain) (EC:4.6.1.1)
- cAMP: symbol qual_cAMP; KEGG C00575; CHEBI:17489. Original Kegg Entry cAMP All given names: 3',5'-Cyclic AMP Cyclic adenylic acid Cyclic AMP Adenosine 3',5'-phosphate Adenosine 3',5'-cyclic phosphate cAMP Formula: C10H12N5O6P
- PRK: symbol qual_PRK; KEGG hsa:5566; KEGG hsa:5567; KEGG hsa:5568; KEGG hsa:5613; GeneID 5566; GeneID 5567; GeneID 5568; GeneID 5613. Original Kegg Entry Description for “PRKACA, MGC102831, MGC48865, PKACA”: protein kinase, cAMP-dependent, catalytic, alpha (EC:2.7.11.11) Description for “PRKACB, DKFZp781I2452, MGC41879, MGC9320, PKACB”: protein kinase, cAMP-dependent, catalytic, beta (EC:2.7.11.11) Description for “PRKACG, KAPG, PKACg”: protein kinase, cAMP-dependent, catalytic, gamma (EC:2.7.11.11) Description for “PRKX, PKX1”: protein kinase, X-linked (EC:2.7.11.1)
- VAMP2: symbol qual_VAMP2; KEGG hsa:6844; GeneID 6844; OMIM:185881; Ensembl ENSG00000220205; UniProt P63027 VAMP2; hgnc HGNC:12643. Original Kegg Entry Description for “VAMP2, FLJ11460, SYB2, VAMP-2”: vesicle-associated membrane protein 2 (synaptobrevin 2)
- GNAQ: symbol qual_GNAQ; KEGG hsa:2776; GeneID 2776; OMIM:600998; Ensembl ENSG00000156052; UniProt P50148 GNAQ; hgnc HGNC:4390. Original Kegg Entry Description for “GNAQ, G-ALPHA-q, GAQ”: guanine nucleotide binding protein (G protein), q polypeptide
- PLCB: symbol qual_PLCB; KEGG hsa:23236; KEGG hsa:5330; KEGG hsa:5331; KEGG hsa:5332; GeneID 23236; GeneID 5330; GeneID 5331; GeneID 5332. Original Kegg Entry Description for “PLCB1, EIEE12, FLJ45792, PI-PLC, PLC-154, PLC-I, PLC154, PLCB1A, PLCB1B”: phospholipase C, beta 1 (phosphoinositide-specific) (EC:3.1.4.11) Description for “PLCB2, FLJ38135”: phospholipase C, beta 2 (EC:3.1.4.11) Description for “PLCB3, FLJ37084”: phospholipase C, beta 3 (phosphatidylinositol-specific) (EC:3.1.4.11) Description for “PLCB4, FLJ16169, PI-PLC”: phospholipase C, beta 4 (EC:3.1.4.11)
- ITPR: symbol qual_ITPR; KEGG hsa:3708; KEGG hsa:3709; KEGG hsa:3710; GeneID 3708; GeneID 3709; GeneID 3710; OMIM:147265; OMIM:600144. Original Kegg Entry Description for “ITPR1, DKFZp313E1334, DKFZp313N1434, INSP3R1, IP3R, IP3R1, SCA15, SCA16”: inositol 1,4,5-trisphosphate receptor, type 1 Description for “ITPR2, IP3R2”: inositol 1,4,5-trisphosphate receptor, type 2 Description for “ITPR3, FLJ36205, IP3R, IP3R3”: inositol 1,4,5-trisphosphate receptor, type 3
- Ins(1,4,5)P3: symbol qual_Ins145P3; KEGG C01245; CHEBI:16595. Original Kegg Entry Ins(1,4,5)P3 All given names: D-myo-Inositol 1,4,5-trisphosphate 1D-myo-Inositol 1,4,5-trisphosphate Inositol 1,4,5-trisphosphate Ins(1,4,5)P3 Formula: C6H15O15P3
- Ca2+: symbol qual_Ca2; KEGG C00076; CHEBI:29108. Original Kegg Entry Calcium ion All given names: Calcium cation Ca2+ Calcium(2+) Calcium ion Formula: Ca
- ATP2B: symbol qual_ATP2B; KEGG hsa:490; KEGG hsa:491; KEGG hsa:492; KEGG hsa:493; GeneID 490; GeneID 491; GeneID 492; GeneID 493. Original Kegg Entry Description for “ATP2B1, PMCA1, PMCA1kb”: ATPase, Ca++ transporting, plasma membrane 1 (EC:3.6.3.8) Description for “ATP2B2, PMCA2, PMCA2a, PMCA2i”: ATPase, Ca++ transporting, plasma membrane 2 (EC:3.6.3.8) Description for “ATP2B3, PMCA3, PMCA3a”: ATPase, Ca++ transporting, plasma membrane 3 (EC:3.6.3.8) Description for “ATP2B4, ATP2B2, DKFZp686G08106, DKFZp686M088, MXRA1, PMCA4, PMCA4b, PMCA4x”: ATPase, Ca++ transporting, plasma membrane 4 (EC:3.6.3.8)
- Diglyceride: symbol qual_Diglyceride; KEGG C00165; CHEBI:18035. Original Kegg Entry Diglyceride All given names: Diacylglycerol Diglyceride Formula: C5H6O5R2
- PRKC: symbol qual_PRKC; KEGG hsa:5578; KEGG hsa:5579; KEGG hsa:5582; GeneID 5578; GeneID 5579; GeneID 5582; OMIM:176960; OMIM:176970. Original Kegg Entry Description for “PRKCA, AAG6, MGC129900, MGC129901, PKC-alpha, PKCA, PRKACA”: protein kinase C, alpha Description for “PRKCB, MGC41878, PKC-beta, PKCB, PRKCB1, PRKCB2”: protein kinase C, beta Description for “PRKCG, MGC57564, PKC-gamma, PKCC, PKCG, SCA14”: protein kinase C, gamma (EC:2.7.11.13)
- AQP5: symbol qual_AQP5; KEGG hsa:362; GeneID 362; OMIM:600442; Ensembl ENSG00000161798; UniProt P55064 AQP5; hgnc HGNC:638. Original Kegg Entry Description for “AQP5”: aquaporin 5
- Arterenol: symbol qual_Arterenol; KEGG C00547; CHEBI:18357. Original Kegg Entry 4-[(1R)-2-Amino-1-hydroxyethyl]-1,2-benzenediol All given names: L-Noradrenaline Noradrenaline Norepinephrine Arterenol 4-[(1R)-2-Amino-1-hydroxyethyl]-1,2-benzenediol Formula: C8H11NO3
- Acetylcholine: symbol qual_Acetylcholine; KEGG C01996; CHEBI:15355. Original Kegg Entry O-Acetylcholine All given names: Acetylcholine O-Acetylcholine Formula: C7H16NO2
- RYR3: symbol qual_RYR3; KEGG hsa:6263; GeneID 6263; OMIM:180903; Ensembl ENSG00000198838; UniProt Q15413 RYR3; hgnc HGNC:10485. Original Kegg Entry Description for “RYR3”: ryanodine receptor 3
- CALM: symbol qual_CALM; KEGG hsa:163688; KEGG hsa:51806; KEGG hsa:801; KEGG hsa:805; KEGG hsa:808; KEGG hsa:810; GeneID 163688; GeneID 51806. Original Kegg Entry Description for “CALML6, CAGLP”: calmodulin-like 6 Description for “CALML5, CLSP”: calmodulin-like 5 Description for “CALM1, CALM2, CALM3, CALML2, CAMI, DD132, PHKD, caM”: calmodulin 1 (phosphorylase kinase, delta) (EC:2.7.11.19) Description for “CALM2, CALM1, CALM3, CAMII, FLJ99410, PHKD, PHKD2”: calmodulin 2 (phosphorylase kinase, delta) (EC:2.7.11.19) Description for “CALM3, CALM1, CALM2, PHKD, PHKD3”: calmodulin 3 (phosphorylase kinase, delta) (EC:2.7.11.19) Description for “CALML3, CLP”: calmodulin-like 3
- NOS1: symbol qual_NOS1; KEGG hsa:4842; GeneID 4842; OMIM:163731; Ensembl ENSG00000089250; UniProt P29475 NOS1; UniProt A0PJJ7; UniProt B3VK56; UniProt B4DG68. Original Kegg Entry Description for “NOS1, IHPS1, N-NOS, NC-NOS, NOS, bNOS, nNOS”: nitric oxide synthase 1 (neuronal)
- GUCY1: symbol qual_GUCY1; KEGG hsa:2977; KEGG hsa:2982; KEGG hsa:2983; GeneID 2977; GeneID 2982; GeneID 2983; OMIM:601244; OMIM:139396. Original Kegg Entry Description for “GUCY1A2, GC-SA2, GUC1A2”: guanylate cyclase 1, soluble, alpha 2 (EC:4.6.1.2) Description for “GUCY1A3, GC-SA3, GUC1A3, GUCA3, GUCSA3, GUCY1A1”: guanylate cyclase 1, soluble, alpha 3 (EC:4.6.1.2) Description for “GUCY1B3, GC-S-beta-1, GC-SB3, GUC1B3, GUCB3, GUCSB3, GUCY1B1”: guanylate cyclase 1, soluble, beta 3 (EC:4.6.1.2)
- PRKG: symbol qual_PRKG; KEGG hsa:5592; KEGG hsa:5593; GeneID 5592; GeneID 5593; OMIM:176894; OMIM:601591; Ensembl ENSG00000185532; Ensembl ENSG00000138669. Original Kegg Entry Description for “PRKG1, 1, DKFZp686K042, FLJ36117, MGC71944, PKG, PRKG1B, PRKGR1B, cGK, cGK_1, cGK1, cGKI, cGKI-BETA, cGKI-alpha”: protein kinase, cGMP-dependent, type I (EC:2.7.11.12) Description for “PRKG2, PRKGR2, cGKII”: protein kinase, cGMP-dependent, type II (EC:2.7.11.12)
- CD38: symbol qual_CD38; KEGG hsa:683; KEGG hsa:952; GeneID 683; GeneID 952; OMIM:600387; OMIM:107270; Ensembl ENSG00000109743; Ensembl ENSG00000004468. Original Kegg Entry Description for “BST1, CD157”: bone marrow stromal cell antigen 1 (EC:3.2.2.5) Description for “CD38, T10”: CD38 molecule (EC:3.2.2.5)
- cGMP: symbol qual_cGMP; KEGG C00942; CHEBI:16356. Original Kegg Entry cGMP All given names: 3',5'-Cyclic GMP Guanosine 3',5'-cyclic monophosphate Guanosine 3',5'-cyclic phosphate Cyclic GMP cGMP Formula: C10H12N5O7P
- KCNN4: symbol qual_KCNN4; KEGG hsa:3783; GeneID 3783; OMIM:602754; Ensembl ENSG00000104783; UniProt O15554 KCNN4; hgnc HGNC:6293. Original Kegg Entry Description for “KCNN4, IK1, IKCA1, KCA4, KCa3.1, SK4, hIKCa1, hKCa4, hSK4”: potassium intermediate/small conductance calcium-activated channel, subfamily N, member 4
- TRPV6: symbol qual_TRPV6; KEGG hsa:55503; GeneID 55503; OMIM:606680; Ensembl ENSG00000165125; UniProt Q9H1D0 TRPV6; hgnc HGNC:14006. Original Kegg Entry Description for “TRPV6, ABP/ZF, CAT1, CATL, ECAC2, HSA277909, LP6728, ZFAB”: transient receptor potential cation channel, subfamily V, member 6
- MUC5B: symbol qual_MUC5B; KEGG hsa:727897; GeneID 727897; OMIM:600770; Ensembl ENSG00000117983; UniProt Q9HC84 MUC5B; hgnc HGNC:7516. Original Kegg Entry Description for “MUC5B, MG1, MUC-5B, MUC5, MUC9”: mucin 5B, oligomeric mucus/gel-forming
- MUC7: symbol qual_MUC7; KEGG hsa:4589; GeneID 4589; OMIM:158375; Ensembl ENSG00000171195; UniProt Q8TAX7 MUC7; hgnc HGNC:7518. Original Kegg Entry Description for “MUC7, DKFZp686J03256, FLJ27047, MG2, MGC34772”: mucin 7, secreted
- KCNMA1: symbol qual_KCNMA1; KEGG hsa:3778; GeneID 3778; OMIM:600150; Ensembl ENSG00000156113; UniProt Q12791 KCNMA1; UniProt Q59FH2; hgnc HGNC:6284. Original Kegg Entry Description for “KCNMA1, BKTM, DKFZp686K1437, KCa1.1, MGC71881, MaxiK, SAKCA, SLO, SLO-ALPHA, SLO1, bA205K10.1, mSLO1”: potassium large conductance calcium-activated channel, subfamily M, alpha member 1
- cADPR: symbol qual_cADPR; KEGG C13050. Original Kegg Entry cADPR All given names: Cyclic ADP-ribose cADPR Formula: C15H21N5O13P2
- NO: symbol qual_NO; KEGG C00533; CHEBI:16480. Original Kegg Entry Nitrogen monoxide All given names: Nitric oxide NO Nitrogen monoxide Formula: NO
- PRH: symbol qual_PRH; KEGG hsa:5554; KEGG hsa:5555; GeneID 5554; GeneID 5555; OMIM:168730; OMIM:168790; Ensembl ENSG00000231887; Ensembl ENSG00000134551. Original Kegg Entry Description for “PRH1, MGC74956, PA”: proline-rich protein HaeIII subfamily 1 Description for “PRH2, DKFZp686B01256, DKFZp686F14256, DKFZp686I11251, DKFZp686J06255, DKFZp686L01253, DKFZp686L16244, DKFZp686M04243, DKFZp686N24248, PIF-S, PRH1, PRP-1/PRP-2, Pr, db-s, pa, pr1/Pr2”: proline-rich protein HaeIII subfamily 2
- PRB: symbol qual_PRB; KEGG hsa:5542; KEGG hsa:653247; GeneID 5542; GeneID 653247; OMIM:180989; OMIM:168810; Ensembl ENSG00000251655; Ensembl ENSG00000121335. Original Kegg Entry Description for “PRB1, PM, PMF, PMS, PRB1L, PRB1M”: proline-rich protein BstNI subfamily 1 Description for “PRB2, IB-9, PRPPRB1, Ps, cP7”: proline-rich protein BstNI subfamily 2
- AMY1: symbol qual_AMY1; KEGG hsa:276; KEGG hsa:277; KEGG hsa:278; GeneID 276; GeneID 277; GeneID 278; OMIM:104700; OMIM:104701. Original Kegg Entry Description for “AMY1A, AMY1, AMY1B, AMY1C”: amylase, alpha 1A (salivary) Description for “AMY1B, AMY1, AMY1A, AMY1C, MGC177995”: amylase, alpha 1B (salivary) Description for “AMY1C, AMY1, AMY1A, AMY1B”: amylase, alpha 1C (salivary)
- CST: symbol qual_CST; KEGG hsa:1469; KEGG hsa:1470; KEGG hsa:1471; KEGG hsa:1472; KEGG hsa:1473; GeneID 1469; GeneID 1470; GeneID 1471. Original Kegg Entry Description for “CST1”: cystatin SN Description for “CST2, MGC71924”: cystatin SA Description for “CST3, ARMD11, MGC117328”: cystatin C Description for “CST4, MGC71923”: cystatin S Description for “CST5, MGC71922”: cystatin D
- HTN1: symbol qual_HTN1; KEGG hsa:3346; GeneID 3346; OMIM:142701; Ensembl ENSG00000126550; UniProt P15515 HTN1; hgnc HGNC:5283. Original Kegg Entry Description for “HTN1, HIS1”: histatin 1
- DMBT1: symbol qual_DMBT1; KEGG hsa:1755; GeneID 1755; OMIM:601969; Ensembl ENSG00000187908; UniProt Q9UGM3 DMBT1; hgnc HGNC:2926. Original Kegg Entry Description for “DMBT1, FLJ61058, GP340, MGC164738, muclin”: deleted in malignant brain tumors 1
- STATH: symbol qual_STATH; KEGG hsa:6779; GeneID 6779; OMIM:184470; Ensembl ENSG00000126549; UniProt P02808 STATH; UniProt A6NKE9 STATH; hgnc HGNC:11369. Original Kegg Entry Description for “STATH, STR”: statherin
- Calcium signaling pathway: symbol qual_Calcium_signaling_pathway; KEGG hsa04020; GO:0019722. Original Kegg Entry Calcium signaling pathway - Homo sapiens (human)
- FXYD2: symbol qual_FXYD2; KEGG hsa:23439; KEGG hsa:476; KEGG hsa:477; KEGG hsa:478; KEGG hsa:480; KEGG hsa:481; KEGG hsa:482; KEGG hsa:483. Original Kegg Entry Description for “ATP1B4”: ATPase, Na+/K+ transporting, beta 4 polypeptide Description for “ATP1A1, MGC3285, MGC51750”: ATPase, Na+/K+ transporting, alpha 1 polypeptide Description for “ATP1A2, FHM2, MGC59864, MHP2”: ATPase, Na+/K+ transporting, alpha 2 polypeptide (EC:3.6.3.9) Description for “ATP1A3, DYT12, MGC13276, RDP”: ATPase, Na+/K+ transporting, alpha 3 polypeptide Description for “ATP1A4, ATP1A1, ATP1AL2, MGC25056”: ATPase, Na+/K+ transporting, alpha 4 polypeptide (EC:3.6.3.9) Description for “ATP1B1, ATP1B, MGC1798”: ATPase, Na+/K+ transporting, beta 1 polypeptide
- SLC4A2: symbol qual_SLC4A2; KEGG hsa:6522; GeneID 6522; OMIM:109280; Ensembl ENSG00000164889; UniProt P04920 SLC4A2; UniProt Q59GF1; UniProt B4DIT0 SLC4A2; UniProt F8W682 SLC4A2. Original Kegg Entry Description for “SLC4A2, AE2, BND3L, EPB3L1, FLJ59028, HKB3, NBND3”: solute carrier family 4, anion exchanger, member 2 (erythrocyte membrane protein band 3-like 1)
- SLC9A1: symbol qual_SLC9A1; KEGG hsa:6548; GeneID 6548; OMIM:107310; Ensembl ENSG00000090020; UniProt P19634 SLC9A1; UniProt B2RAH2; hgnc HGNC:11071. Original Kegg Entry Description for “SLC9A1, APNH, FLJ42224, NHE-1, NHE1”: solute carrier family 9 (sodium/hydrogen exchanger), member 1
- H+: symbol qual_H; KEGG C00080; CHEBI:15378. Original Kegg Entry Hydron All given names: H+ Hydron Formula: H
- HCO3-: symbol qual_HCO3; KEGG C00288; CHEBI:17544. Original Kegg Entry Acid carbonate All given names: HCO3- Bicarbonate Hydrogencarbonate Acid carbonate Formula: HCO3
- H2CO3: symbol qual_H2CO3; KEGG C01353; CHEBI:28976. Original Kegg Entry H2CO3 All given names: Carbonic acid Dihydrogen carbonate H2CO3 Formula: H2CO3
- CO2: symbol qual_CO2; KEGG C00011; CHEBI:16526. Original Kegg Entry Carbon dioxide All given names: CO2 Carbon dioxide Formula: CO2
- LYZ: symbol qual_LYZ; KEGG hsa:4069; GeneID 4069; OMIM:153450; Ensembl ENSG00000090382; UniProt P61626 LYZ; UniProt B2R4C5; hgnc HGNC:6740; EC 3.2.1.17. Original Kegg Entry Description for “LYZ, LZM”: lysozyme
- LPO: symbol qual_LPO; KEGG hsa:4025; GeneID 4025; OMIM:150205; Ensembl ENSG00000167419; UniProt P22079 LPO; UniProt A5JUY4 LPO; UniProt E7EMJ3 LPO; hgnc HGNC:6678. Original Kegg Entry Description for “LPO, MGC129990, MGC129991, SPO”: lactoperoxidase (EC:1.11.1.7)
- CAMP: symbol qual_CAMP; KEGG hsa:820; GeneID 820; OMIM:600474; Ensembl ENSG00000164047; hgnc HGNC:1472. Original Kegg Entry Description for “CAMP, CAP-18, CAP18, CRAMP, FALL-39, FALL39, LL37”: cathelicidin antimicrobial peptide
- Carbohydrate digestion and absorption: symbol qual_Carbohydrate_digestion_and_absorption; KEGG hsa04973. Original Kegg Entry Carbohydrate digestion and absorption - Homo sapiens (human)

Logical rules
- ADRB: 
   inputs: Arterenol (activates)
- GNAS: 
   inputs: ADRB (activates)
- ADCY: 
   inputs: GNAS (activates)
- cAMP: 
   inputs: ADCY (activates)
- PRK: 
   inputs: cAMP (activates)
- ADRA1: 
   inputs: Arterenol (activates)
- GNAQ: 
   inputs: ADRA1 (activates)
- PLCB: 
   inputs: GNAQ (activates)
- Diglyceride: 
   inputs: PLCB (activates)
- PRKC: 
   inputs: Diglyceride (activates)
- CHRM3: 
   inputs: Acetylcholine (activates)
- GNAQ: 
   inputs: CHRM3 (activates)
- Ins(1,4,5)P3: 
   inputs: PLCB (activates)
- ITPR: 
   inputs: Ins(1,4,5)P3 (activates)
- CALM: 
   inputs: Ca2+ (activates)
- NOS1: 
   inputs: CALM (activates)
- NO: 
   inputs: NOS1 (activates)
- GUCY1: 
   inputs: NO (activates)
- cGMP: 
   inputs: GUCY1 (activates)
- PRKG: 
   inputs: cGMP (activates)
- CD38: 
   inputs: PRKG (activates)
- cADPR: 
   inputs: CD38 (activates)
- RYR3: 
   inputs: cADPR (activates)
- KCNN4: 
   inputs: Ca2+ (regulates)
- KCNMA1: 
   inputs: Ca2+ (regulates)
- BEST2: 
   inputs: Ca2+ (regulates)
- AQP5: 
   inputs: Ca2+ (regulates)
- AQP5: 
   inputs: AQP5 (regulates)
- VAMP2: 
   inputs: PRK (regulates)